Organism: Homo sapiens
Assembly: Heterotrimer

Components:
- CRK (Adapter molecule crk, UniProt P46108)
- BCAR1 (Breast cancer anti-estrogen resistance protein 1, UniProt P56945), 1 copy
- SH2D3C (SH2 domain-containing protein 3C, UniProt Q8N5H7), 1 copy

PDB structures: 3T6G
hu.MAP: huMAP3_00189.1
Evidence: biological system reconstruction evidence based on inference from background scientific knowledge used in manual assertion (ECO:0005547)
References: PMID 12432078, PMID 37762480, PMID 33961781, PMID 22081014, PMID 17174122

Complex: BCAR1-CRK-SH2D3C, focal adhesion regulator complex
Complex Portal accession: CPX-12912
Also called: CRKAS-CRK-NSP3 complex; CASS1-CRK-NSP3 complex; CAS-CRK-NSP3 complex

Focal adhesion regulator complex. SH2D3C acts as an adaptor to bridge Cas family protein BCAR1 (a scaffolding protein) with the signalling molecule CRK to form a signalling hub which regulates integrin-mediated cell adhesion, spreading and migration.

Properties: SH2D3C binds phosphorylated-BCAR1 through its C-terminal region, and BCAR1's phosphorylated tyrosines are bound by CRK's SH2 domain.

Gene Ontology: protein complex involved in cell adhesion (GO:0098636); cell adhesion mediator activity (GO:0098631); cell adhesion (GO:0007155)